Cadena Transportadora y Fosforilación Oxidativa (CV) (PW124249)

Organism: Homo sapiens
Category: Metabolic

Proteins:
Cytochrome b-c1 complex subunit 8 (UQCRQ, O14949); Succinate dehydrogenase [ubiquinone] flavoprotein subunit, mitochondrial (SDHA, P31040); Succinate dehydrogenase [ubiquinone] iron-sulfur subunit, mitochondrial (SDHB, P21912); Succinate dehydrogenase cytochrome b560 subunit, mitochondrial (SDHC, Q99643); Succinate dehydrogenase [ubiquinone] cytochrome b small subunit, mitochondrial (SDHD, O14521); Cytochrome c oxidase subunit 1 (MT-CO1, P00395); Cytochrome c (CYCS, P99999); ATP synthase subunit a (MT-ATP6, P00846); ATP synthase subunit beta, mitochondrial (ATP5F1B, P06576); ATP synthase subunit delta, mitochondrial (ATP5F1D, P30049); ATP synthase subunit epsilon, mitochondrial (ATP5F1E, P56381); ATP synthase subunit gamma, mitochondrial (ATP5F1C, P36542); NADH dehydrogenase [ubiquinone] iron-sulfur protein 2, mitochondrial (NDUFS2, O75306)

Compounds and other labels in the diagram:
2Fe-2S; Electron; FAD; NAD; NADH; Phosphorus; Ubiquinone-0

Description:
Complejos transportadores de electrones (I, II, III y IV) para la generación de gradiente de protones en la mitocondria y fosforilación oxidativa para generar energía (ATP) mediante ATP sintasa.